E3 ubiquitin ligase: FBXO7 (F-box protein 7)
Species: Homo sapiens
Database: UbiBrowser, known E3 ligase substrates
Description: E3 family: F-box

Substrates (9):
- BIRC2 (baculoviral IAP repeat containing 2): Furthermore, we showed that overexpression of Fbxo7 promotes the ubiquitination of cIAP1; PMID 16510124
- CRBN (cereblon): PMID 30026574
- DLGAP5 (DLG associated protein 5): SCF(Fbxo7) is known to catalyze the ubiquitination of hepatoma-up-regulated protein (HURP) and the inhibitor of apoptosis (IAP) protein but also functions as an activator of cyclin D-Cdk6 complexes; PMID 18495667
- GSK3B (glycogen synthase kinase 3 beta): Ubiquitin chain restriction analyses revealed that Fbxo7 modified Gsk3β using K63 linkages.; PMID 27503909
- MAGED1 (MAGE family member D1): FBXO7 mediates Lys-63-linked poly-ubiquitination of NRAGE without affecting NRAGE level; PMID 24947323
- SIRT7 (sirtuin 7): In this study, we identified FBXO7 as a novel E3 ligase for SIRT7 that negatively regulates intracellular SIRT7 levels through SCF-dependent Lys-48-linked polyubiquitination and proteasomal degradation.; PMID 36646384
- SPN (sialophorin): PMID 24658274
- TRAF2 (TNF receptor associated factor 2): Fbxo7 negatively regulates NF-kappaB signaling through TRAF2 and cIAP1 ubiquitination; PMID 33010352
- UXT (ubiquitously expressed prefoldin like chaperone): The Ubl domain of Fbxo7 contributes to interaction with UXT—V2. This substrate is polyubiquitinated by SCF(Fbxo7) with K48 and K63 ubiquitin chain linkages in vitro and in vivo.; PMID 33010352
